ZMYND10 (zinc finger, MYND-type containing 10)
Signalling relations curated in SPIKE. Organism: Homo sapiens.

Interacts with: PRKAB1 (IP) [PMID 17353931]; LRSAM1 (Y2H) [PMID 19549727]; PJA2 (Y2H) [PMID 19690564]; RBCK1 (Y2H) [PMID 19549727]; BIRC3 (Y2H) [PMID 19690564]; TRIM5 (Y2H) [PMID 19549727]; RNF103 (Y2H) [PMID 19690564]; MARCHF7 (Y2H) [PMID 19549727]; BIRC8 (Y2H) [PMID 19549727]; TSC22D4 (IP) [PMID 16189514, 16713569]; TRIM25 (Y2H) [PMID 19549727]; SH3RF2 (Y2H) [PMID 19690564]; MARCHF5 (Y2H) [PMID 19549727]; XIAP (Y2H) [PMID 19549727]; NFX1 (Y2H) [PMID 19690564]; TOPORS (Y2H) [PMID 19690564]; CHFR (Y2H) [PMID 19549727]; RC3H2 (Y2H) [PMID 19549727]; ZNRF4 (Y2H) [PMID 19690564]; DZIP3 (Y2H) [PMID 19549727]; RNF8 (Y2H) [PMID 19549727]; ZNRF3 (Y2H) [PMID 19690564]; UBE2V1 (Y2H) [PMID 19549727]; ZNRF1 (Y2H) [PMID 19549727]; ZNF385A (Y2H) [PMID 19690564]
Interacts with: RFWD3 (Y2H) [PMID 19549727]; MID1 (Y2H) [PMID 19549727]; NME2 (IP) [PMID 17353931]; BFAR (Y2H) [PMID 19549727]; PINX1 (IP) [PMID 17353931]; AMFR (Y2H) [PMID 19690564]; IKBKE (IP) [PMID 17353931]; RNF11 (Y2H) [PMID 19549727]; TRAF6 (Y2H) [PMID 19549727]; NCKIPSD (Y2H) [PMID 19690564]; SIAH1 (Y2H) [PMID 19549727]; CNOT4 (Y2H) [PMID 19690564]; NEURL1 (Y2H) [PMID 19690564]; UBE2V2 [PMID 11473255]; TRIM32 (Y2H) [PMID 19549727]; CADPS2 (Y2H) [PMID 19690564]; RNF167 (Y2H) [PMID 19690564]; MKRN3 (Y2H) [PMID 19549727]